Chloride anion exchanger (gene SLC26A3, UniProt P40879, HMDBP03219, locus 7q31); also called Down-regulated in adenoma, Protein DRA, Solute carrier family 26 member 3

Organism: Homo sapiens
Location: Membrane; Multi-pass membrane protein (Probable)
General function: Involved in secondary active sulfate transmembrane transporter activity
Specific function: Chloride/bicarbonate exchanger. Involved in absorbtion of in the colon. Helps mediate electrolyte and fluid absorption
Domains: STAS (PF01740), Sulfate_transp (PF00916)

Associated metabolites
Hydrogen carbonate; Chloride ion

Pathways
Betazole Action Pathway (SMP00736); Cimetidine Action Pathway (SMP00232); Esomeprazole Action Pathway (SMP00225); Famotidine Action Pathway (SMP00231); Gastric Acid Production (SMP00589); Lafutidine H2-Antihistamine Action (SMP51038); Lansoprazole Action Pathway (SMP00227); Metiamide Action Pathway (SMP00735); Nizatidine Action Pathway (SMP00233); Omeprazole Action Pathway (SMP00226); Pantoprazole Action Pathway (SMP00228); Pirenzepine Action Pathway (SMP00246); Rabeprazole Action Pathway (SMP00229); Ranitidine Action Pathway (SMP00230); Roxatidine acetate Action Pathway (SMP00734)

Gene Ontology
Component: integral to membrane; intrinsic to membrane; membrane part; membrane; cell part
Function: secondary active sulfate transmembrane transporter activity; sulfate transmembrane transporter activity; inorganic anion transmembrane transporter activity; anion transmembrane transporter activity; transmembrane transporter activity; substrate-specific transmembrane transporter activity; ion transmembrane transporter activity; transporter activity
Process: transmembrane transport; sulfate transport; inorganic anion transport; anion transport; ion transport; transport; establishment of localization

References
PMID 15489334, PMID 17525332, PMID 7683425, PMID 8140616, PMID 15766278, PMID 8896562, PMID 9554749, PMID 11524734